Pathway: L-arginine biosynthesis
Organism: Acetivibrio thermocellus (strain ATCC 27405 / DSM 1237 / JCM 9322 / NBRC 103400 / NCIMB 10682 / NRRL B-4536 / VPI 7372) (Clostridium thermocellum)

Class: Amino-acid biosynthesis

Regulator: Arginine repressor, gene argR (Cthe_0815), UniProt A3DDM1
  Location: Cytoplasm
  Function: Regulates arginine biosynthesis genes.

Sub-pathway: L-arginine from L-ornithine and carbamoyl phosphate
Step 2 of 3: Argininosuccinate synthase, gene argG (Cthe_0179), UniProt A3DBU1, EC 6.3.4.5
  L-citrulline + L-aspartate + ATP = 2-(N(omega)-L-arginino)succinate + AMP + diphosphate + H(+) [RHEA:10932]
  Location: Cytoplasm
  Evidence for the pathway: by sequence model
Step 3 of 3: Argininosuccinate lyase, gene argH (Cthe_0178), UniProt A3DBU0, EC 4.3.2.1
  2-(N(omega)-L-arginino)succinate = fumarate + L-arginine [RHEA:24020]
  Location: Cytoplasm
  Evidence for the pathway: by sequence model

Sub-pathway: N(2)-acetyl-L-ornithine from L-glutamate
Step 2 of 4: Acetylglutamate kinase, gene argB (Cthe_1864), UniProt A3DGK6, EC 2.7.2.8
  N-acetyl-L-glutamate + ATP = N-acetyl-L-glutamyl 5-phosphate + ADP [RHEA:14629]
  Location: Cytoplasm
  Evidence for the pathway: by sequence model
Step 3 of 4: N-acetyl-gamma-glutamyl-phosphate reductase, gene argC (Cthe_1863), UniProt A3DGK5, EC 1.2.1.38
  N-acetyl-L-glutamate 5-semialdehyde + phosphate + NADP(+) = N-acetyl-L-glutamyl 5-phosphate + NADPH + H(+) [RHEA:21588]
  Location: Cytoplasm
  Evidence for the pathway: by sequence model
